6-[2,3-Dihydroxy-1-(hydroxymethyl)propyl]-1,2-dihydro-7-hydroxy-9-methoxy-cyclopenta[c][1]benzopyran-3,4-dione (cpd20844) in ModelSEED biochemistry

formula C17H18O8, charge 0, mass 350.0; SMILES COc1cc(O)c(C(CO)C(O)CO)c2oc(=O)c3c(c12)CCC3=O; InChIKey OKGOPKLFGPTQFQ-UHFFFAOYSA-N

KEGG C19590

Consumed in:
- 6-[2,3-Dihydroxy-1-(hydroxymethyl)propyl]-1,2-dihydro-7-hydroxy-9-methoxy-cyclopenta[c][1]benzopyran-3,4-dione => 2 H+ + 1,2,3,4-Tetrahydro-alpha,7-dihydroxy-beta-(hydroxymethyl)-9-methoxy-3,4-dioxocyclopenta[c][1]benzopyran-6-propanal (rxn16251)
- 6-[2,3-Dihydroxy-1-(hydroxymethyl)propyl]-1,2-dihydro-7-hydroxy-9-methoxy-cyclopenta[c][1]benzopyran-3,4-dione => 2 H+ + alpha-(1,2-Dihydroxyethyl)-1,2,3,4-tetrahydro-7-hydroxy-9-methoxy-3,4-dioxocyclopenta[c][1]benzopyran-6-acetaldehyde (rxn16252)